N-acetyllactosaminide alpha-1,3-galactosyltransferase (gene GGTA1, UniProt P14769, BMDBP00653, locus 11q26)

Organism: Bos taurus
Type: enzyme
EC: 2.4.1.87
General function: Involved in manganese ion binding
Specific function: Synthesizes the galactose-alpha(1,3)-galactose group by catalyzing the transfer of a galactose residue, with an alpha-1,3 linkage, on terminal lactosaminide (Gal-beta-1,4-GlcNAc-R) disaccharide borne by a glycoprotein or a glycolipid. Preferentially glycosylates proteins, can synthesize galactose-alpha(1,3)-galactose on glycoproteins but cannot synthesize the glycolipid called isoglobotrihexosylceramide or isogloboside 3 (iGb3).

Associated metabolites:
Uridine diphosphategalactose; Manganese; UDP-L-rhamnose

Pathways:
Protein glycosylation; Protein modification